Drug: Aluminum sulfate (USAN)
KEGG drug D08849
Also called: Alminum sulfate hydrate

Properties:
  Formula: 3SO4. 2Al. xH2O

Efficacy:
  Anti-infective (topical), Antiperspirant, Astringent

Cross-references:
  CAS: 17927-65-0
  PubChem: 96025532
  LigandBox: D08849
  NIKKAJI: J2.635.044A
